Organism: Homo sapiens
Source: NetPath pathway

Members (185):
1. AHR, AKT1, AKT2, AR, ARNT, ATF2, BAG1, BRCA1, BRINP1, CALR, CASP1, CASP3, CASP7, CASP8, CAV1, CCND1, CCND3, CCNE1, CCNH, CDC25A, CDC25B, CDC37, CDC42, CDK1, CDK11B, CDK5, CDK7, CDK9, CEBPA, COX5B, CREB1, CREBBP, CTDP1, CTNNB1, DAPK3, DAXX, DBT, DDC, DDX5, EFCAB6, EGFR, EP300, ERCC2, ERCC3, ESR1, ESR2, ETV5, FHL2, FKBP4, FLNA
2. FOXA1, FOXO1, GAPDH, GHR, GSK3B, GSN, GTF2F1, GTF2F2, GTF2H1, GTF2H2, GTF2H3, GTF2H4, HDAC1, HDAC7, HIPK3, HMGB1, HMGB2, HRAS, HSP90AA1, HSP90B1, HSPA1A, HSPA4, HSPA5, HSPA8, HSPB1, IGF1, IL6, IL6ST, JUN, KAT2B, KAT5, KAT7, KDM1A, KDM3A, KDM4C, KLK3, LAMTOR5, LPXN, MAGEA11, MAPK1, MDM2, MMP1, MNAT1, NCOA1, NCOA2, NCOA3, NCOA4, NCOA6, NCOR1, NCOR2
3. NELFCD, NONO, NR0B2, NR2C1, NR2C2, NR3C1, NR5A1, NRIP1, NSD1, NSD2, PA2G4, PAK6, PARK7, PARP1, PATZ1, PELP1, PIAS1, PIAS2, PIAS3, PIAS4, PIK3R1, PIK3R2, PLAGL1, PNRC1, POU2F1, PPA1, PPP1CA, PPP1R14A, PRDX1, PRMT1, PRMT2, PSMC3IP, PTEN, PTK2, PTPRM, PXN, RAC1, RAC3, RACK1, RAD54L2, RAF1, RAN, RANBP9, RB1, RBAK, RCHY1, RNF14, RNF4, RNF6, RUNX1
4. RUNX2, SENP1, SF1, SIN3A, SIRT1, SLC25A4, SMAD3, SMAD4, SMARCC1, SMARCE1, SNURF, SP1, SPDEF, SRC, SRY, STAT3, STUB1, SVIL, TCF4, TGFB1I1, TLE5, TMF1, TOP1, TP53, TRIM68, UBE2I, UBE3A, UXT, VIP, XRCC5, XRCC6, YWHAH, ZMIZ1, ZMIZ2, ZNF318

Category: Androgen receptor (AR)